Pathway: D-gluconate degradation
Organism: Escherichia coli (strain K12)

Class: Carbohydrate acid metabolism

Member: Thermoresistant gluconokinase, gene gntK (b3437), UniProt P46859, EC 2.7.1.12
  D-gluconate + ATP = 6-phospho-D-gluconate + ADP + H(+) [RHEA:19433]
Member: High-affinity gluconate transporter, gene gntP (b4321), UniProt P0AC94
  Location: Cell inner membrane; Multi-pass membrane protein
  Function: High-affinity gluconate transporter with fairly broad specificity, including low affinity for glucuronate, several disaccharides, and some hexoses, but not glucose.
Member: High-affinity gluconate transporter, gene gntT (b3415), UniProt P39835
  Location: Cell inner membrane; Multi-pass membrane protein
  Function: Part of the gluconate utilization system Gnt-I; high-affinity intake of gluconate.
Regulator: HTH-type transcriptional regulator GntR, gene gntR (b3438), UniProt P0ACP5
  Function: Negative regulator for the gluconate utilization system GNT-I, the gntUKR operon.
